Organism: Lodderomyces parapsilosis (Yeast) (Candida parapsilosis)

Sub-pathway: L-alpha-aminoadipate from 2-oxoglutarate
Step 3 of 5: Homoaconitase, mitochondrial, gene LYS4, UniProt Q2HZ33, EC 4.2.1.36
  (2R,3S)-homoisocitrate = cis-homoaconitate + H2O [RHEA:15485]
  Cofactors: [4Fe-4S] cluster
  Location: Mitochondrion
  Function: Catalyzes the reversible hydration of cis-homoaconitate to (2R,3S)-homoisocitrate, a step in the alpha-aminoadipate pathway for lysine biosynthesis.

Pathway: L-lysine biosynthesis via AAA pathway (amino-acid biosynthesis) in Lodderomyces parapsilosis (Yeast) (Candida parapsilosis).
